superpathway of jasmonoyl-amino acid conjugates biosynthesis

Organism: Arabidopsis thaliana
Source: AraCyc PMN 17

Steps:
[jasmonoyl-amino acid conjugates biosynthesis II]
1. a jasmonate + L-leucine + ATP => a jasmonoyl-L-leucine + AMP + pyrophosphate (EC 6.3.2.52; RXN-10459)
   no enzyme is linked to this step in the database
2. a jasmonate + L-valine + ATP => a jasmonoyl-L-valine + AMP + pyrophosphate (EC 6.3.2.52; RXN-10457)
   no enzyme is linked to this step in the database
3. a jasmonate + L-isoleucine + ATP => a jasmonoyl-L-isoleucine + AMP + pyrophosphate (EC 6.3.2.52; RXN-10455)
   enzyme: jasmonyl-isoleucine synthetase, encoded by AT2G46370; evidence: PMID 12084835, 17637677, 15258265, 17291501, 19349968, 18247047. Note: JAR1 is a jasmonate:amino acid transferase that plays an important role in jasmonic acid metabolism and jasmonic acid signaling in Arabidopsis thaliana [PMID 15258265, 17291501, 18247047]. It is structurally related to the acyl adenylate-forming firefly luciferase superfamily of enzymes and it has adenylation activity in vitro[PMID 12084835]. In vivo, JAR1 appears to be primarily involved in the production of a jasmonoyl-L-isoleucine (JA-Ile). This compound has been shown to be an active form of jasmonic acid that promotes the interaction between COI1 (an F-box) protein and the JAZ1 repressor protein in Arabidopsis thaliana. In this manner, JA-Ile is believed to help destabilize the JAZ1 repressor and thereby promote JA-responsive transcription [PMID 17637677]. In vitro, JAR1 can catalyze the addition of many different amino acids to jasmonate [PMID 15258265, 17291501, 18247047]. A few of these JA-amino acid conjugates have been identified in Arabidopsis thaliana, including JA-Val, JA-Leu, JA-Phe, and JA-ACC, but their levels do not change in a jar1 mutant suggesting that other enzymes must catalyze the formation of these products in vivo [PMID 15258265]. In vitro analyses of JAR1 show that its Km for isoleucine (0.03 mM), is more than 60-fold lower than its Km for leucine (1.93 mM), phenylalanine (1.84 mM), and valine (2.49 mM) and provide an explanation for the in vivo production of JA-Ile by this enzyme. In addition, although JAR1 can act on (+)-jasmonate and OPC-4 (3-oxo-2-(2Z-pentenyl)-cyclopentane-1-butyric acid) in vitro, it shows the highest rate of activity with (-)-jasmonate[PMID 15258265]. 12-OH-jasmonyl-isoleucine, another JA conjugate identified in Arabidopsis thaliana, can also be formed in vitro by JAR1 but the physiological significance of this reaction is unknown [PMID 17291501]. There is increasing evidence that different stereoisomers of JA-Ile have very different biological activities. For example, initial studies suggested that (-)-JA-Ile was a biologically active phytohormone [PMID 17291501]. However, later work shows that (+)-7-epi-jasmonoyl-L-isoleucine is the biologically active form of the compound [PMID 19349968]. This compound exists at low levels in most commercial preparations of (-)-jasmonoyl-L-isoleucine and may explain the observed biologically activity originally associated with the (-)-JA-Ile stereoisomer. A pure preparation of (-)-JA-Ile does does not promote JAZ/COI1 binding in vitro [PMID 19349968]. Interestingly, the biologically active form, (+)-7-epi-jasmonoyl-L-isoleucine, more closely resembles the potent bacterial phytotoxin coronatine than (-)-jasmonoyl-L-isoleucine does [PMID 19349968, 19377448]. More work will be needed to determine whether JAR1 acts on (+)-7-epi-jasmonate to generate (+)-7-epi-jasmonoyl-L-isoleucine or whether this arises from the spontaneous epimerization of (-)-jasmonoyl-L-isoleucine after it has been synthesized by JAR1. Several jar1 mutants have been identified and studied [PMID 12084835, 18247047, 15258265]. These mutants demonstrate that JAR1 activity is required for wounding responses [PMID 18247047], protection against ozone damage, resistance to fungi and pathogens, and other jasmonate-related responses (see references in [PMID 15258265]). Outside of the realm of jasmonate metabolism, JAR1 can also promote the formation of pA4 (adenosine tetraphosphate) from tripolyphosphate (triphosphate) and ATP in vitro. It therefore remains possible that JAR1 could affect the pools of uncommon nucleoside polyphosphates present in Arabidopsis plants, but, no in vivo confirmation of this activity has been reported to date [PMID 17291501].
   enzyme: jasmonoyl--L-amino acid ligase, encoded by AT4G03400
   follows step 1
4. a jasmonate + L-glutamine + ATP => a jasmonoyl-glutamine + AMP + pyrophosphate (EC 6.3.2.52; RXN-10449)
   no enzyme is linked to this step in the database
   follows step 1, 2
[jasmonoyl-amino acid conjugates biosynthesis I]
5. a jasmonate + L-phenylalanine + ATP => a jasmonoyl-L-phenylalanine + AMP + pyrophosphate (EC 6.3.2.52; RXN-10456)
   no enzyme is linked to this step in the database
6. a jasmonate + 1-aminocyclopropane-1-carboxylate + ATP => a jasmonoyl-1-aminocyclopropane-1 carboxylate + AMP + pyrophosphate (EC 6.3.2.52; RXN-10439)
   no enzyme is linked to this step in the database
   follows step 1, 2, 3

Genes (2): JAR1, DFL2

Identifier: PWY-6234
Sub-pathways: jasmonoyl-amino acid conjugates biosynthesis II; jasmonoyl-amino acid conjugates biosynthesis I
